Protein complexes predicted from mass spectrometry experiments, hu.MAP 3.0, confidence level 1 of 6 (1 is the highest)
Organism: Homo sapiens

Complex 01000.1: DOK2, FN3K
Complex 01001.1: ARHGEF10, ARHGEF10L
Complex 01002.1: GAD2, ZNHIT3, NUFIP1
Complex 01003.1: SLC18A2, SLC25A52, GK5, STOML1
Complex 01004.1: GNAZ, GNG3, GNA12
Complex 01005.1: ZNF268, ZNF589
Complex 01006.1: TNFRSF6B, ASTL, JMJD8, CDHR5
Complex 01007.1: FMO5, FMO1
Complex 01008.1: ZNF653, CHD7
Complex 01009.1: GLRX, EVA1C
Complex 01010.1: YWHAG, SAMD4B, PLEKHA7, CRTC1, HOMEZ, PI4KB
Complex 01011.1: TCF4, ID3, TWIST1
Complex 01012.1: APBA2, USP20
Complex 01013.1: TNNI2, NUCB2, PGPEP1
Complex 01014.1: LDHA, ACADM
Complex 01015.1: HSD17B1, IL5RA, SEMA3B, OLFML2A, VWA1, RTN4RL2, KLK6
Complex 01016.1: TPD52, TPD52L1, CHD6
Complex 01017.1: NUPR1, MUSTN1
Complex 01018.1: SCG5, EFHD1, CHAC1
Complex 01019.1: SEZ6L2, TAFA1
Complex 01020.1: CASP6, ATP11A
Complex 01021.1: CIMAP1A, DONSON, ANKRD50
Complex 01022.1: MRPL3, MRPL15
Complex 01023.1: TNNC2, C9orf78
Complex 01024.1: BRINP2, RDH14
Complex 01025.1: EPB41L1, SCML1
Complex 01026.1: CCNA2, CKS2, CCNA1, EP300, SKP2, MIDEAS, CREBBP, SCAPER, CDT1
Complex 01027.1: NAA16, ALPK2, NAA11, NAA15, NAA50, HYPK
Complex 01028.1: CCDC66, RASA1, VLDLR, ANKRD36B, ZNF594
Complex 01029.1: URI1, HELB
Complex 01030.1: BBX, ZNF768
Complex 01031.1: CEP43, C2CD3, CEP78, CCDC18, CEP350, CEP72, WRAP73
Complex 01032.1: DIO3, HERC3
Complex 01033.1: TNRC6C, NR2E1
Complex 01034.1: ZBTB48, MRPS34, MRPS18C
Complex 01035.1: ADK, ETFBKMT
Complex 01036.1: TP53BP2, RASSF8, FRMD6
Complex 01037.1: ZNF823, ZNF699, OR5C1, FAM81A, OR52B2
Complex 01038.1: ICA1, TCIRG1
Complex 01039.1: RTL8C, ATP5MJ, SLC25A40
